Thiram (part 2 of 2)
Homo sapiens, Comparative Toxicogenomics Database, MeSH D013893

- CDK11B, CDK13, CDK2AP2, CDK6, CDK7, CDK8, CDKAL1, CDKN1A, CDKN1C, CDKN2AIP, CDKN2D, CDR2, CDR2L, CDV3, CEACAM1, CEACAM20, CEACAMP10, CEBPB-AS1, CEBPG, CELSR1, CEMIP, CEMIP2, CEP131, CEP135, CEP152, CEP170B, CEP85L, CEP95, CETP, CFAP20, CGN, CHAC1, CHD1, CHD2, CHD3, CHD6, CHERP, CHIC2, CHIT1, CHKA, CHM, CHMP2B, CHMP4C, CHORDC1, CHPF, CHRFAM7A, CHRNA7, CHST11, CHST3, CHTF18, CIC, CILP2, CIRSR, CITED2, CLASRP, CLCF1, CLDN1, CLDN15, CLDN3, CLIP1, CLK1, CLK3, CLN8, CLPB, CLTA, CLTB, CLTC, CLU, CLUH, CMIP, CNBP, CNKSR3, CNN3, CNNM2, CNNM4, CNOT3, CNOT4, CNST, CNTN2, CNTN6, CNTRL, COG3, COG5, COL18A1, COL23A1, COL26A1, COL4A1, COL4A2, COL6A2, COL7A1, COPA, COQ10B, CORO1B, COX17, COX7A2L, CPEB1, CPEB2, CPEB3, CPEB4, CPNE7, CPNE8, CPT1A, CRABP2, CRCP, CREB3, CREB3L2, CREB5, CREBBP, CREBRF, CRIM1, CRISPLD2, CRTC1, CRTC2, CRY2, CRYAB, CSF2, CSGALNACT2, CSNK1G1, CSNK2A2, CSRNP1, CSRNP2, CSRP1, CSRP2, CST6, CSTA, CT45A11P, CTH, CTIF, CTR9, CTSV, CTU1, CUBN, CUX1, CWC15, CWC22, CWC25, CXCL14, CXCL5, CXCR4, CYLD, CYP3A4, CYP4F11, CYTH2, CYTH3, CYTOR, DAB2, DAND5, DAP3, DAPK3, DAW1 (PMID 38568856)
- DAZAP1, DBN1, DBR1, DCBLD2, DCDC2C, DCHS1, DCP1A, DCTN4, DDIT3, DDR2, DDX54, DEDD2, DENND2C, DENND5A, DEPP1, DGKG, DGKH, DGKI, DHDH, DHRS2, DHX29, DICER1, DIP2B, DIPK1B, DIPK2A, DKK4, DLC1, DLG1, DLGAP4, DLL1, DLL4, DLST, DLX2, DMXL1, DNAH10, DNAJA1, DNAJB1, DNAJB2, DNAJB6, DNAJB9, DNAJC1, DNAJC2, DNAJC25, DNAJC3, DNM2, DOCK10, DOHH, DOK4, DOK7, DOT1L, DPEP2, DPH3, DPPA2P2, DPPA2P4, DRAP1, DTNA, DUSP10, DUSP16, DUSP2, DUSP3, DUSP5, DUSP8, DVL3, DYNC1H1, DYNC1I1, DYNC1LI1, DYNLL2, E2F7, EAF1, EAF2, ECD, ECM1, ECPAS, EDN1, EEF1A1P19, EEF1A1P5, EEF1D, EEF2, EFCAB8, EFNA2, EFNB1, EFNB2, EFR3B, EGLN3, EGR1, EGR3, EGR4, EHBP1L1, EHD1, EIF1, EIF1B, EIF2S2, EIF3D, EIF4A1P10, EIF4A2, EIF4A3, EIF5, ELAPOR2, ELAVL2, ELF4, ELL2, ELOC, ELOVL4, EMC1-AS1, EMC3, EMP1, ENAH, ENC1, ENPP2, EP300, EP400, EPB41L1, EPB41L5, EPC1, EPC2, EPG5, EPHA2, EPHA4, EPHB2, EPN1, EPS8, ERBIN, ERC1, ERF, ERFE, ERFL, ERN1, ERO1B, ERP44, ERRFI1, ESAM, ESPN, ESS2, ETS1, ETS2, ETV3, ETV5, EVL, EVPLL, EXOC8, EXT1, EZH1, EZH2, EZR, F13B, F2RL2, EEIG1, FAM107B, FAM110C, FAM117A (PMID 38568856)
- FAM120A, HYCC1, FAM133B, FAM13B, FAM153A, FAM153CP, NALF1, FHIP1A, CIMIP2A, FAM168B, ENTREP1, MIMS1, ATOSA, FAM219A, FAM222A, FAM229A, FAM241A, FAM50A, FAM53C, FAM76B, SACK1G, SACK1H, FAM91A1, FBLIM1, FBRS, FBRSL1, FBXL18, FBXO30, FBXO33, FBXO36P1, FBXW10, FBXW4, FBXW7, FCGR1CP, FCHSD1, FCMR, FEM1B, FERMT2, FEZ2, FGD1, FGD4, FGF18, FGFR1, FGFR1OP2, FHL2, FICD, FILIP1L, FKBP4, FLCN, FLII, FLNA, FLNB, FLNC, FLYWCH1, FN1, FNBP4, FNDC3A, FNIP1, FNIP2, FOS, FOSB, FOSL1, FOXA1, FOXJ1, FOXK1, FOXO3, FRG2, FRG2B, FRG2C, FRG2EP, FRMD6, FRS2, FSCN1, FSD1L, FSTL3, FTCD, FTLP3, FURIN, FUS, FUT1, FXR1, FXR2, FXYD5, FYN, FZR1, GABARAPL1, GABPA, GABPB1, GADD45A, GADD45B, GADD45G, GALM, GALNT10, GALNTL6, GARIN5B, GARS1, GAS5, GAST, GATA2, GATA3, GATA6, GATAD2A, GATAD2B, GBA3, GBE1, GBF1, GBP1, GBP3, GCC1, GCM1, GCNA, GDAP2, GDF15, GDI1, GDPD5, GEM, GFOD1, GFPT1, GFPT2, GGNBP2, GIPC1, GIPC2, GJC2, GLA, GLIPR1, GLIS2, GLS, GLUD1P4, GMEB1, GMEB2, GNA13, GNA15, GNAS, GNG4, GNG5, GOLGA2, GOLGA3, GOLGA4, GOLGA6L5P, GOLGB1, GOLT1B, GON4L, GORAB, GOSR2, GPAM, GPAT3, GPATCH2L, GPATCH8, GPC1, GPCPD1 (PMID 38568856)
- GPR107, GPR12, GPR137B, GPR37L1, GPSM1, GPT2, GRB10, GREB1L, GRHL1, GRIN2C, GSK3B, GSR, GSTA9P, GTF2B, GTF2F1, GTPBP2, GULP1, GUSBP1, H2AC25, H2AC6, H2AC8, H2AC9P, H2BC11, H2BC12, H2BC15, H2BC18, H2BC21, H2BC26, H2BC3, H2BC8, H2BC9, H2BP1, H2BP2, H3C1, H3C10, H3C12, H3C3, H3C7, H4C1, H4C10P, H4C2, HAP1, HBEGF, HBP1, HCFC1, HDAC5, HDAC7, HDGFL2, HDLBP, HECA, HECTD1, HECTD2, HERPUD1, HES1, HES4, HES6, HEXD-IT1, HEXIM1, HEY1, HEY2, HGS, HINFP, HINT1, HIP1R, HIPK1, HIPK2, HIPK3, HIVEP2, HKDC1, HM13-AS1, HMGA1, HMGA2, HMGB1P19, HMGB1P20, HMGXB3, HMGXB4, HNRNPA0, HNRNPD, HOOK3, HOTAIRM1, HOXB2, HS3ST2, HSF1, HSP90AA1, HSP90AB1, HSP90AB3P, HSPA1A, HSPA1B, HSPA1L, HSPA2, HSPA4, HSPA5, HSPA7, HSPA8, HSPA8P5, HSPA9, HSPB1, HSPB8, HSPD1, HSPD1P1, HSPH1, HTATIP2, HTR5BP, HTRA3, HYCC2, ID2, IDI1, IER2, IER5, IER5L, IFFO2, IFRD1, IGF2-AS, IGFBP3, IGFBP7, IGHMBP2, IGLVIV-66-1, IKBKG, IL11, IL15, IL1RAP, IL24, IL31, IL32, IL6R, IL6ST, ILRUN, ING1, ING2, INHBA, INO80, INO80-AS1, INO80D, INPP5A, INSC, INSIG1, INSL4, INTS6L, IQCJ-SCHIP1, IQCN, IQSEC1, IRF2BP1, IRF2BP2, IRF7, IRGM, IRS2, IRX4, ITCH, ITGAM, ITGAV (PMID 38568856)
- ITPRIP, JAG1, JAK1, JMJD1C, JMJD6, JOSD1, JUN, JUNB, JUND, KANK4, KANSL1, KAT5, KATNA1, KATNBL1, KATNIP, KAZN-AS1, KBTBD13, KBTBD8, KCMF1, KCNA7, KCNAB2, KCNH3, KCNJ15, KCNJ2, KCNK1, KCNK7, KCNMA1, KCNQ1-AS1, KCNQ1DN, KCNQ1OT1, KCTD15, KCTD5, KCTD9, KDM2A, KDM2B, KDM3B, KDM5A, KDM5C, KDM6B, KDM7A, KHDC4, KHDRBS3, KHNYN, KIAA0232, GARRE1, KIAA0513, BLTP1, CRACDL, KIF17, KIF1B, KIF1C, KIF21A, KIF26B, KIF3C, KIFAP3, KIFC3, KIN, KIT, KITLG, KLC2, KLC3, KLF10, KLF12, KLF3, KLF4, KLF5, KLF6, KLHDC10, KLHL11, KLHL15, KLHL21, KLHL24, KLHL25, KLHL28, KLHL29, KLKP1, KMT2B, KMT2C, KMT2D, KMT5B, KPNA4, KRT10, KRT14, KRT16, KRT17, KRT34, KRT42P, KRT79, KRTAP21-2, KRTAP2-3, LACTB, LAMB3, LAMC2, LAMP1, LAMTOR3, LAPTM4A, LARP1B, LARP6, LATS1, LATS2, LBH, LCE1F, LCOR, LCP1, LDHAL6B, LDHC, LEMD2, LENG1, LENG8, LGALS8, LGMN, LIF, LIMA1, LIMD1-AS1, LIMS1, LIN54, LINC00353, LINC00370, LINC00426, LINC00520, LINC00536, LINC00564, LINC00595, LINC00616, LINC00624, LINC00698, LINC00707, LINC00923, LINC01004, LINC01010, LINC01016, LINC01033, LINC01181, LINC01320, LINC01447, LINC01467, LINC01471, LINC01511, LINC01554, LINC01564, LINC01587, LINC01605, LINC01647, LINC01705, LINC01933, LINC01948, LINC01977, LINC02018, LINC02028, LINC02068 (PMID 38568856)
- LINC02089, LINC02164, LINC02273, LINC02327, LINC02336, LINC02340, LINC02421, LINC02431, LINC02481, LINC02551, LINC02561, LINC02569, LINC02641, LINC02757, LINC02827, LINC02831, LINC02876, LINC02910, LINC-PINT, LIPG, LMCD1, LMO2, LMO4, LMTK2, LNCOG, LNX2, LONRF1, LPAR3, LPP, LPXN, LRRC15, LRRC37A17P, LRRC59, LRRC8A, LRRFIP1, LRRFIP2, LSM11, LSMEM1, LTBP3, LUCAT1, LURAP1L-AS1, LUZP1, LYPLAL1-AS1, LYPLAL1-DT, LYST, LZTS1, MACO1, MAFA, MAFB, MAFF, MAFG, MAFK, MAGED2, MAGOH, MALAT1, MAN2A1, MAP1B, MAP1LC3B, MAP1LC3C, MAP1S, MAP2, MAP2K1, MAP2K3, MAP2K4, MAP2K7, MAP3K14, MAP3K2, MAP3K20-AS1, MAP3K9, MAP4K4, MAP7D1, MAPK6, MAPK8, MAPK8IP3, MAPKAPK2, MAPKBP1, MAPRE1, MARCHF5, MARCKSL1, MARF1, MARK3, MARK4, MBD1, MBD6, MCOLN1, MCRIP1, MCU, MDGA1, ME1, MED10, MED13, MED13L, MED15, MED19, MED23, MED25, MED26, MED31, MED8, MEF2D, MET, METRNL, METTL14, MFAP2, MFSD12, MGAT5, MGLL, MIATNB, MIB2, MICAL1, MICALL2, MICB, MIDN, MIER2, MINDY2, MIR3648-1, MIR4435-2HG, MIR548AC, MIR549A, MIR7-3HG, MIR7854, MIR9-1HG, MIS12, MITD1, MKLN1, MKNK2, MLC1, MLLT11, MLPH, MLXIP, MMADHC, MMP1, MMP10, MMP13, MMP14, MMP25, MMP3, MON2, MORC3, MOV10L1, MPZ, MPZL3, MRAS, MRC2, MROH1, MRPL18, MSANTD3, MSL2, MSS51, MSX1 (PMID 38568856)
- MT1B, MT1DP, MT1E, MT1F, MT1L, MT1M, MT1X, MT1XP1, MT4, MTA1, MTCH1, MTHFD2, MTMR2, MTMR7, MTND5P2, MT-RNR2, MTRNR2L1, MTRNR2L12, MTRNR2L2, MTRNR2L8, MTUS2, MTUS2-AS1, MUS81, MXD1, MYADM, MYBL1, MYCT1, MYDGF, MYH9, MYL12A, MYL12B, MYL9, MYLIP, MYNN, MYO10, MYO1E, MYO9B, MYPOP, N4BP2, NAA30, NAB2, NAMA, NAV3, NBL1, NBPF20, NCF2, NCKAP1, NCKAP5L, NCOA1, NCOR2, NDEL1, NDRG1, NEAT1, NECAB2, NECAP2, NECTIN1, NEDD4L, NEDD9, NEFM, NEK2, NEK7, NEU1, NEXN, NFAT5, NFE2L2, NFIX, NFKB2, NFKBIB, NFKBIL1, NFXL1, NGDN, NGFR, NHLH1, NIBAN1, NIBAN2, NID2, NIM1K, NIN, NIPBL, NKD1, NKX3-1, NLRP1, NLRP10, NMRAL2P, NOCT, NOP53, NOTCH1, NPAS2-AS1, NPC1, NPC1L1, NPHS1, NPL, NPPC, NPY1R, NR1D2, NR1H4, NR2F1-AS1, NR3C1, NR4A1, NR4A2, NR4A3, NRBF2, NRBP1, NRG1, NRIP3, NSD3, NSMCE2, NT5C3A, NT5E, NUCB2, NUDT16L1, NUMBL, NUPR1, NUS1, NUTM2B, NXF1, OAT, OBSCN, OCIAD2, ODR4, OGA, OGFR, OLFML2A, OPHN1, OPTN, OR13Z2P, OR14K1, OR2J3, OR2W6P, OR52A1, ORC6, ORMDL3, OSBP, OSBPL6, OSBPL8, OSER1, OSGIN1, OSGIN2, OSR1, OSTC, OTUD1, OTUD5, OTUD7B, OVOL1, OXR1, OXSR1, P4HA2, PACC1, PAG1, PAIP1P1 (PMID 38568856)
- PALLD, PALM2AKAP2, PAPPA2, PARD3B, PARD6G-AS1, PARP16, PAX8, PCBP4, PCDH1, PCDH10, PCDH19, PCDH8, PCDH9, PCF11, PCK2, PCNT, PCNX1, PCSK5, PCYT1A, PDCL, PDE11A, PDE1C, PDE7A, PDGFA, PDLIM2, PDLIM5, PDLIM7, PDRG1, PEA15, PEAK1, PEAR1, PEG10, PELI1, PER1, PEX39, PFDN4, PFKFB3, PGF, PGM2L1, PGM3, PGRMC2, PHACTR4, PHF1, PHF20L1, PHF24, PHGDH, PHLDA2, PHLDB1, PHLPP1, PI4K2A, PIAS4, PICALM, PIEZO1, PIKFYVE, PILRA, PIM1, PIP4K2A, PIP4P1, PITHD1, PITPNM1, PITPNM3, PJA2, PKD1, PKD1L2, PKIB, PLA2G2A, PLA2G4D, PLA2G4E, PLAA, PLAGL1, PLAUR, PLCB3, PLCL1, PLD5, PLEK2, PLEKHF2, PLEKHG3, PLEKHG4B, PLEKHM1, PLEKHM2, PLEKHO2, PLIN2, PLIN5, PLK2, PLPP5, PLRG1, PLXNA2, PMAIP1, PMEPA1, PNP, PNPLA1, PNPLA2, PNPLA8, POFUT2, POGZ, POLG, POLR2A, POLR2C, POLR3D, POLR3G, POLRMT, POMP, POPDC3, POSTN, POU2F1, POU2F2, POU3F1, PPDPF, PPFIA1, PPFIBP1, PPIEL, PPP1R12A, PPP1R12B, PPP1R12C, PPP1R13B, PPP1R13L, PPP1R15A, PPP1R15B, PPP1R18, PPP1R37, PPP1R3C, PPP2CB, PPP2R2D, PPP2R5A, PPP2R5B, PPP2R5D, PPP3CC, PPP4R1L, PPP6R1, PRAMEF19, PRDM16, PRDM2, PRELID3A, PRKAB2, PRKCA, PRKCE, PRKRIP1, PROX1, PROX1-AS1, PRR14, PRR20G, PRRC1, PRRC2A, PRRC2C, PRRG4, PRSS3, PRSS33, PRSS48, PRX, PSAT1 (PMID 38568856)
- PSMB7, PSMC1, PSMC2, PSMC4, PSMC6, PSMD13, PSMD14, PSMD2, PSMD3, PSMD6, PSME4, PSORS1C1, PTAR1, PTBP2, PTGER3, PTGER4, PTGR1, PTHLH, PTMS, PTPN12, PTPN21, PTPN23, PTPRN, PTPRR, PTPRZ1, PUS1, PXDC1, PYGM, PYROXD1, QRICH2, R3HCC1L, RAB11B-AS1, RAB11FIP5, RAB22A, RAB2A, RAB35, RAB3GAP1, RAB3GAP2, RAB3IP, RAB5A, RAB7A, RABEP1, RABEP2, RABGAP1L, RABGGTB, RABL6, RAD17, RAE1, RAET1L, RAI1, RAI14, RALGAPB, RALY, RALY-AS1, RANBP9, RAP1A, RAPGEF1, RAPH1, RASA2, RASAL2, RASD1, RASGEF1B, RASGEF1C, RASL12, RASSF1, RB1CC1, RBAK, RBBP6, RBM15, RBM18, RBM33, RBM38, RBM39, RBM42, RBM6, RBMS1, RC3H1, RC3H2, RCAN3, RCHY1, RCOR1, RDH10, RDH12, RECQL, RELA, RELB, RELT, REPS1, RERE, REXO1, RFC1, RFFL, RFPL4A, RFTN1, RGCC, RGMA, RGS16, RGS2, RGS3, RGS4, RHBDF1, RHEB, RHEBL1, RHOB, RHOXF1P1, RICTOR, RIMS3, RING1, RIOK2, RIOK3, RIT1, RIT2, RLF, RN7SL1, RN7SL455P, RN7SL788P, RND1, RND3, RNF103, RNF11, RNF139-DT, RNF144B, RNF150, RNF152, ARK2C, RNF19A, RNF19B, RNF24, RNF38, RNF40, RNF44, RNF6, RNMT, RNPC3, RNU2-62P, RNU5B-1, RNU6-1060P, RNU6-659P, RORA, RPL10P16, RPL11, RPL12, RPL12P4, RPL13AP20, RPL13AP5, RPL13P12, RPL14P6, RPL18A, RPL18AP3, RPL21 (PMID 38568856)
- RPL23AP41, RPL24, RPL27A, RPL28, RPL32, RPL32P3, RPL35A, RPL37A, RPL39, RPL39P3, RPL3P4, RPL6P27, RPL7, RPL7P1, RPL7P50, RPLP0P2, RPLP0P6, RPLP2, RPS12, RPS13, RPS15A, RPS15P4, RPS16, RPS19, RPS20, RPS21, RPS23P10, RPS23P8, RPS24, RPS24P8, RPS27, RPS27AP16, RPS2P46, RPS3A, RPS3AP26, RPS3AP6, RPS6, RPS6KA4, RPS6KC1, RPS7P1, RPS9, RRAGC, RRBP1, RSAD2, RSF1, RSL24D1, RSRC2, RSRP1, RTCA, RTN4, RUBCN, RUNX1, RUSC2, RYBP, S100A2, SAFB2, SAMD11, SAMD4A, SAMD8, SAP18, SAP30L, SAP30L-AS1, SARS1, SART1, SAT1, SAV1, SBDS, SBDSP1, SBF1, SBF2, SBK3, SBSN, SCAF1, SCAF4, SCARNA3, SCG5, SCML1, SCRIB, SCX, SCYL1, SDC2, SDCBP2, SDE2, SEC11C, SEC13, SEC14L1, SEC16A, SEC24A, SEC24D, SEC31A, SEC61B, SEC61G, SECISBP2, SECISBP2L, SEL1L, SELENOK, SELENOM, SELENOS, SEM1, SEMA7A, SENP3, SENP5, SEPHS1P1, SEPTIN7P2, SEPTIN9, SERINC5, SERP1, SERPINB2, SERPINB5, SERPINE1, SERPINE2, SERPINH1, SERTAD1, SERTAD2, SERTAD4, SERTAD4-AS1, SESN2, SESN3, SESTD1, SETD2, SF3A1, SF3A2, SF3B2, SFSWAP, SFTA1P, SGK1, SGMS2, SGTB, SH2D2A, SH2D5, SH3BGRL3, SH3GL1, SH3GL1P2, SH3GLB1, SH3KBP1, SH3RF1, SH3TC1, SHANK1, SHB, SHC4, SHISA4, SHISA6, SHISAL2B, SHKBP1, SHLD1, SIAH1, SIAH2, SIK2, SIPA1L3, SIRT1 (PMID 38568856)
- SIRT6, SIRT7, SKI, SKIL, SKP1, SLAIN2, SLAMF7, SLC10A1, SLC12A4, SLC13A3, SLC16A10, SLC1A4, SLC1A5, SLC22A15, SLC22A6, SLC25A25, SLC25A38, SLC25A53, SLC2A14, SLC30A1, SLC38A1, SLC41A1, SLC4A2, SLC5A11, SLC5A5, SLC6A13, SLC7A1, SLC7A11-AS1, SLC7A6OS, SLC9A1, SLC9A3P2, NHERF1, SLCO4A1-AS1, SLIT2, SLIT2-IT1, SLN, SLU7, SMAD7, SMAP1, SMC5, SMCHD1, SMG1, SMG5, SMNDC1, SMOX, SMPD1, SMPD4BP, SMPD4P1, SMTN, SMURF1, SNAI1, SNAI2, SNAP23P1, SNHG1, SNHG12, SNHG29, SNHG5, SNHG6, SNHG7, SNIP1, SNORA80B, SNORA84, SNORD14E, SNORD19, SNRNP70, SNRPB2, SNW1, SNX25, SNX9, SOCS1, SOCS2, SOD1, SON, SOS2, SOX4, SOX9, SP6, SPAG9, SPANXB1, SPANXC, SPANXN1, SPANXN3, SPANXN5, SPATA41, SPATS2, SPATS2L, SPECC1, SPEN, SPHK1, SPINK1, SPIRE1, SPOCD1, SPOCK1, SPOPL, SPRED2, SPRED3, SPRR2D, SPRY4, SPRYD3, SPSB1, SPSB2, SPTAN1, SPTLC2, SPTY2D1, SPX, SREK1IP1, SRF, SRFBP1, SRPRA, SRRM1, SRSF7, SRXN1, SS18L1, SSR3, ST3GAL1, STAM, STAM2, STC1, STC2, STIP1, STK10, STK17A, STK38L, STK4, STK40, STRN, STRN4, STX11, STX1A, STX3, STX4, STX5, STYK1, SUCO, SUPT5H, SUSD5, SUZ12, SWAP70, SYAP1, SYDE2, SYF2, SYMPK, SYN3, SYNJ1, SYT3, SYTL2, SYVN1, TAB3, TACC1, TAF1 (PMID 38568856)
- TAF13, TAF15, TAF1D, TAF7, TAGLN, TANC2, TAOK1, TAOK3, TARS1, TAS1R1, TAS2R4, TATDN1, TAX1BP1, TBC1D10B, TBC1D12, TBC1D15, TBC1D20, TBCA, TBX2, TBX3, TCEAL9, TCF20, TCP1, TDG, TDP2, TEAD3, TEKT4P2, TENM3, TENM4, TENT4A, TENT5A, TENT5C, TEP1, TERF2IP, TES, TESK1, TESK2, TEX19, TFE3, TFG, TFIP11, TFPI2, TGFA, TGFB1, TGFB1I1, TGFBI, THAP1, THAP12P9, THBS1, THG1L, THUMPD3-AS1, TICAM1, TIMP1, TIMP3, TINCR, TJP1, TLDC2, TLE4, TLK2, TLN1, TMC6, TMCC3, TMEM106A, TMEM126A, TMEM167A, TMEM167B, TMEM18, TMEM236, TMEM255B, TMEM39A, TMEM40, TMEM50B, TMEM59L, TMEM65, TMEM87A, TMEM95, TMF1, TMPRSS9, TMSB10, TMSB4X, TMSB4XP8, TNC, TNFAIP3, TNFRSF10D, TNFRSF12A, TNFRSF9, TNFSF11, TNFSF9, TNIP2, TNKS, TNN, TNNI3, TNPO1, TNPO2, TNRC6C, TOB2, TOLLIP, TOM1, TOR4A, TP53BP2, TP53I3, TP53INP2, TPBG, TPM3P6, TPM4, TPO, TPRXL, TPST1, TPT1, TRAF3IP3, TRAF6, TRAM1, TRAPPC10, TRAPPC2B, TREHP1, TREM1, TREML3P, TRIB1, TRIB3, TRIM11, TRIM24, TRIM26, TRIM28, TRIM36, TRIM43B, TRIM44, TRIM54, TRIO, TRIP11, TRIP12, TRNP1, TRPM5, TRPM7, TRPV3, TSC1, TSC2, TSC22D2, TSC22D4, TSGA10, TSLP, TSPYL2, TSSC4, TTC1, TTC27, TTC39B, TTC7A, TTLL7, TUBA1A, TUBB2A, TUBE1 (PMID 38568856)
- TUFT1, TUG1, TULP2, TUT7, TVP23B, TXN, TXNDC11, TXNL1, TXNL4B, TYK2, TYRO3, TYRP1, U2AF1L4, UAP1, UBA52, UBALD1, UBALD2, UBAP1, UBC, UBE2A, UBE2B, UBE2D1, UBE2R2, UBE2S, UBE2SP2, UBE4A, UBL3, UBN1, UBR4, UBXN4, UCA1, UFM1, UGDH, UGP2, BLTP3B, UHRF2, ULBP2, ULBP3, ULK1, UNC13D, UNC5B, UPP1, USF2, USP12, USP16, USP17L2, USP17L7, USP34, USP36, USP4, USP42, USP49, USP53, VAMP2, VASH2, VASN, VASP, VAV2, VCL, VCPKMT, VEGFA, VEGFC, VGLL3, VLDLR, VLDLR-AS1, VPS37A, VPS37B, VPS37C, VTA1, WAC, WASF2, WASH3P, WASL, WDR1, WDR26, WDR47, WDR53, CFAP251, WDR86, WFS1, WHAMM, WHRN, WIPF2, WIPF3, WIZ, WNK1, WNK4, WNT6, WNT7B, WRN, WWC3, WWP2, XBP1, XIAP, XIRP1, XIST, YARS1, YIPF2, YIPF5, YJU2, YKT6, YOD1, YPEL5, YRDC, YTHDC1, ZBP1, ZBTB11, ZBTB17, ZBTB2, ZBTB21, ZBTB43, ZBTB46, ZBTB5, ZBTB7A, ZC3H11A, ZC3H13, ZC3H18, ZC3H7A, ZCCHC14, ZCCHC2, ZCCHC24, ZEB2, ZFAND2A, ZFAND2B, ZFAND3, ZFAND5, ZFAND6, ZFAS1, ZFC3H1, ZFHX3, ZFP36, ZFPL1, ZFPM2-AS1, ZFX, ZFYVE1, ZFYVE26, ZKSCAN4, ZMAT5, ZMIZ1, ZMYM5, ZNF10, ZNF106, ZNF12, ZNF136, ZNF138, ZNF140, ZNF142, ZNF143, ZNF16, ZNF185 (PMID 38568856)
- ZNF202, ZNF222, ZNF227, ZNF24, ZNF254, ZNF26, ZNF263, ZNF266, ZNF267, ZNF274, ZNF296, ZNF316, ZNF333, ZNF335, ZNF350-AS1, ZNF398, ZNF408, ZNF428, ZNF430, ZNF444, ZNF451, ZNF460, ZNF473, ZNF503, ZNF519, ZNF550, ZNF569, ZNF579, ZNF585A, ZNF598, ZNF606, ZNF622, ZNF628, ZNF641, ZNF644, ZNF669, ZNF670, ZNF678, ZNF697, ZNF703, ZNF746, ZNF778, ZNF784, ZNF787, ZNF800, ZNF804A, ZNF83, ZNF84, ZNF865, ZNF92, ZSCAN26, ZSCAN31, ZSCAN9, ZSWIM6, ZSWIM9, ZUP1, ZYX (PMID 38568856)
- AMPD3, FTH1, FTL, HMOX1, MYC, NQO1, SEL1L3, SLC7A11, SQSTM1, TRIM16L, TXNRD1 (PMID 24211530)
- ATF3, DNAJB4, GCLM, HSPA6 (PMID 23999411)
- CREM, NAMPT, PTGS2 (PMID 19371601)
- ANXA10, CYP1A1 (PMID 32194361)
- CREB1, TNF (PMID 20385217)
- CXCL8 (PMID 21920952)
- IL1A (PMID 33715048)
- MT1G (PMID 32870474)

Thiram results in decreased activity of protein:
- PRKCA, PRKCB, PRKCE, PRKCG (PMID 15998240)
- HSD11B2 (PMID 12901862)
- HSD3B1 (PMID 36965607)
- PARK7 (PMID 36842454)
- TGFB1 (PMID 31652400)

Thiram results in increased expression of protein:
- CYP1A1, S100P (PMID 32194361)
- CD86 (PMID 19665512)
- ICAM1 (PMID 25752435)
- IL18 (PMID 23063874)

Thiram results in increased secretion of protein:
- CXCL8 (PMID 18494145)
- IL1B (PMID 33715048)

Thiram results in increased activity of promoter:
- AKR1C2 (PMID 21195160)

Thiram results in decreased expression of protein:
- CYP2C19 (PMID 32194361)

Thiram results in increased activity of protein:
- PRKCD (PMID 15998240)

Thiram affects the expression of mRNA:
- RRAD (PMID 38568856)

Interactions in context:
- SB 203580 affects the reaction [Thiram results in increased secretion of CXCL8 protein] (PMID 18494145)
- Dithiothreitol inhibits the reaction [Thiram results in decreased activity of HSD11B2 protein] (PMID 12901862)
- Ethylmaleimide promotes the reaction [Thiram results in decreased activity of HSD11B2 protein] (PMID 22796344)
- Thiram inhibits the reaction [HSD11B2 protein results in increased oxidation of Dexamethasone] (PMID 16857225)
- Dithiothreitol inhibits the reaction [Thiram results in decreased activity of HSD3B1 protein] (PMID 36965607)
- Thiram promotes the reaction [TNF protein results in increased expression of ICAM1 protein] (PMID 25752435)
- Dithiothreitol inhibits the reaction [Thiram inhibits the reaction [Dexamethasone binds to NR3C1 protein]] (PMID 16857225)
- Thiram inhibits the reaction [Dexamethasone binds to NR3C1 protein] (PMID 16857225)
- Thiram inhibits the reaction [Hydrocortisone binds to NR3C1 protein] (PMID 16857225)
- Thiram inhibits the reaction [TNF protein results in decreased expression of PECAM1 protein] (PMID 25752435)
- Thiram inhibits the reaction [Dexamethasone results in decreased expression of SFTPA1 mRNA] (PMID 16857225)
- Thiram inhibits the reaction [Dexamethasone results in increased expression of SFTPB mRNA] (PMID 16857225)
- Thiram inhibits the reaction [TNF protein results in increased expression of VCAM1 protein] (PMID 25752435)
- Thiram results in decreased activity of and results in decreased ubiquitination of UBA1 protein (PMID 25714994)

Effects on cell and tissue processes:
- Thiram results in decreased canonical Wnt signaling pathway, in HEK293 Cells (PMID 31652400)
- Thiram affects cell migration, in Langerhans Cells, Cell Line (PMID 22683935)
- Thiram results in decreased cellular metabolic process, in Neurons, Cell Line, Tumor (PMID 32870474)
- Thiram results in decreased cellular metabolic process, in Dopaminergic Neurons, Cell Line, Transformed (PMID 32870474)
- Thiram results in decreased cellular metabolic process, in Neural Stem Cells (PMID 32870474)
- Thiram results in increased cellular response to DNA damage stimulus, in Hep G2 Cells (PMID 19591892)
- Thiram results in decreased neuron projection extension, in Cerebral Cortex, Neurons (PMID 31652400)
- Thiram results in increased positive regulation of NF-kappaB transcription factor activity, in Microvessels, Endothelial Cells, Cell Line (PMID 25752435)
- Thiram results in increased positive regulation of reactive oxygen species biosynthetic process, in Microvessels, Endothelial Cells, Cell Line (PMID 25752435)
- Thiram results in increased positive regulation of transcription from RNA polymerase II promoter in response to oxidative stress, in Keratinocytes, Cell Line (PMID 32335162)
- Thiram affects response to oxidative stress, in Bronchi, Epithelial Cells, Cell Line (PMID 24211530)
